mannose-(inositol-P)2-ceramide, ceramide-2 (26C), yeast-specific (cpd15256) in ModelSEED biochemistry

formula C62H119NO25P2, charge -2, mass 1339.0

BiGG mip2c226_SC

Formed in:
- 0.01 1-Phosphatidyl-myo-inositol + 0.01 mannose-inositol phosphorylceramide, ceramide-2 (26C), yeast-specific <=> 0.01 1,2-Diacylglycerol, yeast-specific + 0.01 mannose-(inositol-P)2-ceramide, ceramide-2 (26C), yeast-specific (rxn09590)
Consumed in:
- H2O + 0.01 mannose-(inositol-P)2-ceramide, ceramide-2 (26C), yeast-specific <=> H+ + Ceramide-2 Phytosphingosine:n-C26:0) + Mannose-(inositol-P)2 (rxn13350)